Pathway figure: Putting human Tid-1 in context: an insight into its role in the cell and in different disease states
Paper: Putting human Tid-1 in context: an insight into its role in the cell and in different disease states. Sagarika Banerjee, et al. Cell Commun Signal. 2022;20:109. PMC9297570, F2
Possible Homo sapiens genes, matched automatically to the figure's text: ERBB2, EGFR, JAK2, IMPACT

Caption: Role of hTid-1 in various cellular processes. A hTid-1 acts as a co-chaperone causing conformational changes in Hsp70/Hsc70 which helps it to interact with Jak2 kinases, thereby inhibiting it. B hTid-1 along with Hsp70/Hsc70 interacts with IκB and helps in cell growth. C hTid-1L causes the attachment of poly-ubiquitin chains to ErBb2 which leads to its subsequent degradation via the proteasomal pathway. D hTid-1 causes the attachment of poly-ubiquitin chains to EGFR which leads to its subsequent degradation via the proteasomal pathway. E hTid-1 plays an important role in autophagic degradation by interaction with the Beclin1-PI3 kinase class III protein complex
